milk fat globule
Homo sapiens, Comparative Toxicogenomics Database, MeSH C110367

Effects on cell and tissue processes:
- [perfluorohexanesulfonic acid affects regulation of lipid biosynthetic process] which affects the abundance of milk fat globule, in Milk, Human (PMID 34500360)
- [perfluoro-n-nonanoic acid affects regulation of lipid biosynthetic process] which affects the abundance of milk fat globule, in Milk, Human (PMID 34500360)
- [perfluorooctane sulfonic acid affects regulation of lipid biosynthetic process] which affects the abundance of milk fat globule, in Milk, Human (PMID 34500360)
- [perfluorooctanoic acid affects regulation of lipid biosynthetic process] which affects the abundance of milk fat globule, in Milk, Human (PMID 34500360)
